Organism: Homo sapiens
Source: DisGeNet, disease

Members (12):
CACNA1S, FBLN5, IFT80, IGF1R, MAPT, MECP2, MGME1, OPRM1, PDYN, PLAT, SLC23A1, TRH

Category: Respiratory Depression